Pyrimidine Catabolism in Homo sapiens
Subsystem of iAB_RBC_283, a genome-scale metabolic model of Homo sapiens. It holds 1 reaction and 1 gene.

1. 5'-nucleotidase (UMP), EC 3.1.3.5
   H2O + UMP → Phosphate + Uridine  (cytosol)
   Genes: NT5C3A
   Rhea 29362, 29360; KEGG R00963; MetaNetX MNXR102032